Areg: innate immunity interactions
Curated in InnateDB. Organism: Mus musculus.

Dmtf1 interacts with Areg (transcriptional regulation; Areg dna). chromatin immunoprecipitation assay, PMID 19816943